A lipid-related gene of Rattus norvegicus (LIPID MAPS Proteome Database).

EC Number: 1.1.1.62
Reactome pathways: Arachidonic acid metabolism; Bile acid and bile salt metabolism; Disease; Diseases associated with visual transduction; Metabolism; Metabolism of lipids and lipoproteins; Retinoid metabolism and transport; Signal Transduction; Synthesis of bile acids and bile salts; Synthesis of bile acids and bile salts via 24-hydroxycholesterol; Synthesis of bile acids and bile salts via 27-hydroxycholesterol; Synthesis of bile acids and bile salts via 7alpha-hydroxycholesterol; Synthesis of Prostaglandins (PG) and Thromboxanes (TX); Visual phototransduction
GO function: 17-alpha,20-alpha-dihydroxypregn-4-en-3-one dehydrogenase activity (IDA); estradiol 17-beta-dehydrogenase activity (IEA); testosterone 17-beta-dehydrogenase (NADP+) activity (IDA)
GO process: response to drug (IDA); response to estrogen (IDA)
GO component: cytoplasm (IDA); nucleus (IDA)
Domains: Aldo/keto reductase; Aldo/keto reductase subgroup; Aldo/keto reductase, conserved site; NADP-dependent oxidoreductase domain

Name of this entry: Akr1c1, aldo-keto reductase family 1, member C1 (Rattus norvegicus).